Text mining of the figure suggests these Homo sapiens genes: NLRP3, P2RX7, STS, PYCARD, IL22, P2RX1, IL1B

Caption: Overview of liver injury in sepsis. The liver can be divided into hepatic lobules. P2X1 significantly inhibits the secretion of growth-promoting factor interleukin-22 (IL-22) in vitro in immune cells; P2X7 mainly promotes inflammation through the P2X7-NLRP3-Caspase-1 pathway; P2X on the apical membrane is activated by ATP and mediates intracellular Ca2+ influx, affecting cell metabolism and proliferation
Paper: Targeting P2X Receptors—Current Progress in Sepsis. Lan Luo, et al. Int J Inflam. 2025;2025(NA). PMC12488317, F1
Pathway figure: Liver injury in sepsis
